Text mining of the figure suggests these Homo sapiens genes: PC, LPP, RHO, PBK

Caption: Model for early- and late-phase platelet aggregation regulated through PAR1. Thrombin signals stable activation of human platelets through sequential PAR1-mediated pathways. a, initial DAG formation leads to activation of PKC, a potent activator of PLD, which converts 1-dodecanoyl-2-tridecanoyl-sn-glycero-3-phosphocholine to PA and subsequently DAG (with lipid phosphate phosphohydrolases). The cofactor for PLD, PIP2, is formed after the complex formation of active Rap1, PI3K, and PI5K, leading to a continuous generation of DAG formation and a continued positive feedback on RapGEF and subsequent Rap1 activation that can be inhibited by inhibiting any one of these processes. b, there are two phases to platelet activation: an early unstable (reversible), and a late stable (irreversible) phase, which signal through distinct pathways after activation of PAR1. The early phase of platelet activation results in activation primarily of the Gq and G13 G-protein pathways, which subsequently induce the activation of Rap1 through RapGEF (CalDAG-GEF). This mode of activating Rap1 induces early platelet aggregation. After this early activation phase, platelets require maintenance of the platelet aggregate through specific constituents of the PAR1 signaling pathway, including PI-kinase and PLD-signaling components, to attain irreversible platelet aggregation (a hallmark of second-phase activation of the human platelet). This reinforcement maintains Rap1 activity and platelet aggregation, which may allow for a stable platelet plug (and under pathological circumstances, complete vessel occlusion).
Paper: Irreversible Platelet Activation Requires Protease-Activated Receptor  1-Mediated Signaling to Phosphatidylinositol Phosphates. Michael Holinstat, et al. Mol Pharmacol. 2009 Aug;76(2):301-313. PMC2713123, F6
Pathway figure: Early- and late-phase platelet aggregation regulated through  PAR1
